Organism: Homo sapiens

Regulation collected from pathway and interaction resources:
1. AR (Androgen receptor) regulates transcription of [this gene product] [HTRIdb; PMID 20610535]

Intercellular roles and location: cell surface, intracellular, plasma membrane, tight junction, transmembrane

Target: CLDN15
Identifier: P56746
Protein name: Claudin-15